Reaction: citrate [side 1] + 2-oxoglutarate [side 2] = citrate [side 2] + 2-oxoglutarate [side 1]
Mass and charge balanced. Transport between compartments.

The same reaction in each source database:
- BiGG: Citrate [cytosol] + 2-Oxoglutarate [mitochondrion] = 2-Oxoglutarate [cytosol] + Citrate [mitochondrion]
- Rhea: citrate(in) + 2-oxoglutarate(out) = citrate(out) + 2-oxoglutarate(in)
- ModelSEED: 2-Oxoglutarate [inside] + Citrate [outside] = 2-Oxoglutarate [outside] + Citrate [inside]
- VMH: 2-Oxoglutarate [cytosol] + Citrate [mitochondrion] => 2-Oxoglutarate [mitochondrion] + Citrate [cytosol]

Names: Dicarboxylate/tricarboxylate carrier (akg:cit), mitochondrial; Dicarboxylate/tricarboxylate carrier (akg:cit); R_AKGCITtm

Source identifiers: BiGG AKGCITtm, Rhea 71763, ModelSEED rxn34482, VMH r2373
MetaNetX MNXR95654
